Pathway figure: Mechanism diagram of miR-15a and miR-92a in gliomas
Paper: M2 macrophage-derived exosomal microRNAs inhibit cell migration and invasion in gliomas through PI3K/AKT/mTOR signaling pathway. Jie Yao, et al. J Transl Med. 2021;19:99. PMC7937290, F8
